MNXR130103: lactoylglutathione lyase

Reaction: Glutathionylspermidine-phenylglyoxal hemithioacetal = S-Mandelylglutathionylspermidine
Not balanced or not checked.
Compounds:
- Glutathionylspermidine-phenylglyoxal hemithioacetal (MNXM167838; sabiorkM:25918)
- S-Mandelylglutathionylspermidine (MNXM169072; sabiorkM:25917)
EC numbers: 4.4.1.5 (lactoylglutathione lyase)

The same reaction in each source database:
- SABIO-RK 10851: Glutathionylspermidine-phenylglyoxal hemithioacetal = S-Mandelylglutathionylspermidine
